EC 1.4.3.22: diamine oxidase (BRENDA) (part 4 of 5)

McGrath, A.P.; Hilmer, K.M.; Collyer, C.A.; Dooley, D.M.; Guss, J.M. A new crystal form of human diamine oxidase (2010), Acta Crystallogr. Sect. F, 66, 137-142.
Organisms: Homo sapiens
Protein: AOC1 (P19801) (gene AOC1)
Natural substrates and products: hDAO is unique among CAOs in that it has a distinct substrate preference for diamines
Substrates and products: active site of hDAO: contacts made by cofactor trihydroxyphenylalanine quinone to the active-site Cu2+, and Thr685 and to a glycerol molecule within the active-site channel
Cofactors: trihydroxyphenylalanine quinone
Metals and ions: Cu2+ (required, binding structure at the active site, overview)
Function: metabolism (hDAO is the frontline enzyme for histamine metabolism)
Subunits: hDAO has the archetypal CAO fold with each subunit of hDAO being comprised of domains D2, residues 27-135, D3, residues 144-258, and D4, residues 310-751. The domains are linked by loop regions consisting of residues 136-143 between D2 and D3 and residues 259-309 linking D3 to D4, structure and modelling, overview
Crystal structure: purified recombinant wild-type hDAO, hanging drop vapour diffusion, 200 nl protein solution, containing 10 mg/ml protein in 100 mM HEPES, pH 7.2, and 150 mM KCl, and 200 nl crystallant solution, containing 0.1 M MES, pH 6.5, and 12% w/v PEG 20000, are equilibrated over 0.075 ml reservoir solution at room temperature, eight weeks, method optimization using manually dispensed hanging-drop crystallization experiments containing 0.002 ml each of protein and crystallant equilibrated over 0.5 ml reservoir solution, best diffracting crystals grow using 0.1 M MES pH 6.1 and 12% w/v PEG at room temperature over a period of two months, X-ray diffraction structure determination and analysis at 2.1 A resolution
Cloning: gene AOC1, expression of hDAO as a secreted enzyme in Drosophila S2 cells
Purification: recombinant secreted hDAO from Drosophila S2 cells
Names used: DAO; the enzyme is a member of the copper-containing amine oxidase, CAO, family of enzymes

Hashimoto, T.; Mitani, A.; Yamada, Y. Diamine oxidase from cultured roots of Hyoscyamus niger: its function in tropane alkaloid biosynthesis (1990), Plant Physiol., 93, 216-221.
Organisms: Hyoscyamus niger, Pisum sativum, Sus scrofa
Substrates and products: 1,3-diaminopropane + H2O + O2 -> 3-aminopropanal + NH3 + H2O2 (30% activity compared to activity with N-methylputrescine) [Hyoscyamus niger]; 1,3-diaminopropane + H2O + O2 -> 3-aminopropanal + NH3 + H2O2 (30% activity compared to activity with putrescine) [Sus scrofa]; 1,4-diaminobutane + H2O + O2 -> 4-aminobutanal + NH3 + H2O2 (best substrate) [Sus scrofa, Pisum sativum]; 1,4-diaminobutane + H2O + O2 -> 4-aminobutanal + NH3 + H2O2 (50% activity compared to activity with N-methylputrescine) [Hyoscyamus niger]; cadaverine + H2O + O2 -> 5-aminopentanal + NH3 + H2O2 (30% activity compared to activity with N-methylputrescine) [Hyoscyamus niger]; cadaverine + H2O + O2 -> 5-aminopentanal + NH3 + H2O2 (75% activity compared to activity with putrescine) [Pisum sativum]; cadaverine + H2O + O2 -> 5-aminopentanal + NH3 + H2O2 (80% activity compared to activity with putrescine) [Sus scrofa]; histamine + H2O + O2 -> (imidazol-4-yl)acetaldehyde + NH3 + H2O2 (60% activity compared to activity with putrescine) [Sus scrofa]; low activity with histamine, n-butylamine, and 1,6-diaminohexane [Hyoscyamus niger]; low activity with n-butylamine or 1,6-diaminohexane as substrate [Sus scrofa]; low or no activity with 1,3-diaminopropane, N-methyl-1,3-diaminopropane, n-butylamine, 1,6-diaminohexane, and histamine [Pisum sativum]; N-methyl-1,3-diaminopropane + H2O + O2 -> N-methyl-3-aminopropanal + NH3 + H2O2 (40% activity compared to activity with N-methylputrescine) [Hyoscyamus niger]; N-methyl-1,3-diaminopropane + H2O + O2 -> N-methyl-3-aminopropanal + NH3 + H2O2 (40% activity compared to activity with putrescine) [Sus scrofa]; N-methylputrescine + H2O + O2 -> 4-(methylamino)butanal + NH3 + H2O2 (50% activity compared to activity with putrescine) [Pisum sativum]; N-methylputrescine + H2O + O2 -> 4-(methylamino)butanal + NH3 + H2O2 (75% activity compared to activity with putrescine) [Sus scrofa]; N-methylputrescine + H2O + O2 -> 4-(methylamino)butanal + NH3 + H2O2 (best substrate. Specificity for N-methylated diamines enable the Hyoscyamine enzyme to function specifically in tropane alkaloid biosynthesis) [Hyoscyamus niger]
Inhibitors (-): 1,3-diaminopropane (10 mM with 2 mM N-methylputrescine as substrate, 32% relative inhibition) [Hyoscyamus niger]; 1,3-diaminopropane (10 mM with 2 mM N-methylputrescine as substrate, 70% relative inhibition) [Pisum sativum]; 1,3-diaminopropane (10 mM with 2 mM N-methylputrescine as substrate, 93% relative inhibition) [Sus scrofa]; aminoguanidine (66% inhibition at 10 mM) [Hyoscyamus niger]; CaCl2 (1 mM, slightly inhibited,less than 24%) [Hyoscyamus niger]; CdCl2 (1 mM, strongly inhibited,more than 90%) [Hyoscyamus niger]; CoCl2 (1 mM, moderately inhibited,60-80%) [Hyoscyamus niger]; CuCl2 (1 mM, strongly inhibited,more than 90%) [Hyoscyamus niger]; diethyldithiocarbamate (59% inhibition at 0.1 mM) [Hyoscyamus niger]; FeSO4 (1 mM, moderately inhibited,60-80%) [Hyoscyamus niger]; HgCl2 (1 mM, strongly inhibited,more than 90%) [Hyoscyamus niger]; hydroxylamine (40% inhibition at 0.01 mM) [Hyoscyamus niger]; KCN (1 mM, inhibits activity completely, is used to stop the enzyme reaction) [Hyoscyamus niger]; MgCl2 (1 mM, slightly inhibited,less than 24%) [Hyoscyamus niger]; MnCl2 (1 mM, slightly inhibited,less than 24%) [Hyoscyamus niger]; inhibition by the copper ligand diethyldithiocarbamate and the carbonyl reagents suggests that copper and pyrrroloquinoline are present at the active site of this enzyme; primary amines inhibit pea and pig kidney DAO activities more strongly than the Hyoscyamus niger. N-methylated amines are stronger inhibitors of the Hyoscyamus enzyme than of the others DAOs [Hyoscyamus niger]; primary amines inhibit pea and pig kidney DAO activities more strongly than the Hyoscyamus niger. N-methylated amines are stronger inhibitors of the Hyoscyamus enzyme than of the others DAOs [Pisum sativum, Sus scrofa]; n-butylamine (10 mM with 2 mM N-methylputrescine as substrate, 19% relative inhibition) [Hyoscyamus niger]; n-butylamine (10 mM with 2 mM N-methylputrescine as substrate, 66% relative inhibition) [Pisum sativum]; n-butylamine (10 mM with 2 mM N-methylputrescine as substrate, 60% relative inhibition) [Sus scrofa]; N-methyl-1,3-diamonopropane (10 mM with 2 mM N-methylputrescine as substrate, 34% relative inhibition) [Hyoscyamus niger]; N-methyl-1,3-diamonopropane (10 mM with 2 mM N-methylputrescine as substrate, 55% relative inhibition) [Pisum sativum]; N-methyl-1,3-diamonopropane (10 mM with 2 mM N-methylputrescine as substrate, 61% relative inhibition) [Sus scrofa]; N-methylbutylamine (10 mM with 2 mM N-methylputrescine as substrate, 70% relative inhibition) [Hyoscyamus niger]; N-methylbutylamine (10 mM with 2 mM N-methylputrescine as substrate, 23% relative inhibition) [Pisum sativum]; N-methylbutylamine (10 mM with 2 mM N-methylputrescine as substrate, 19% relative inhibition) [Sus scrofa]; N-Methylmaleimide (59% inhibition at 1 mM) [Hyoscyamus niger]; N-methylpropylamine (10 mM with 2 mM N-methylputrescine as substrate, 75% relative inhibition) [Hyoscyamus niger]; N-methylpropylamine (10 mM with 2 mM N-methylputrescine as substrate, 13% relative inhibition) [Pisum sativum]; N-methylpropylamine (10 mM with 2 mM N-methylputrescine as substrate, 22% relative inhibition) [Sus scrofa]; n-Propylamine (10 mM with 2 mM N-methylputrescine as substrate, 28% relative inhibition) [Hyoscyamus niger]; n-Propylamine (10 mM with 2 mM N-methylputrescine as substrate, 23% relative inhibition) [Pisum sativum]; n-Propylamine (10 mM with 2 mM N-methylputrescine as substrate, 48% relative inhibition) [Sus scrofa]; NiCl2 (1 mM, moderately inhibited,60-80%) [Hyoscyamus niger]; p-chloromercuribenzenesulfonic acid (91% inhibition at 1 mM) [Hyoscyamus niger]; phenylhydrazine (69% inhibition at 0.01 mM) [Hyoscyamus niger]; Semicarbazide (57% inhibition at 10 mM) [Hyoscyamus niger]; ZnCl2 (1 mM, slightly inhibited,less than 24%) [Hyoscyamus niger]
KM: 0.26 mM for cadaverine (pH 7.9, 30°C, lowest KM-value compared with N-putrescine or cadaverine as substrates, Vmax: 96.2 pkat) [Pisum sativum]; 0.3 mM for cadaverine (pH 7.9, 30°C, higher KM-value compared with N-putrescine or cadaverine as substrates, Vmax: 20.5 pkat) [Sus scrofa]; 0.31 mM for 1,4-diaminobutane (pH 7.9, 30°C, higher KM-value compared with N-methylputrescine or cadaverine as substrates, Vmax: 21.9 pkat) [Sus scrofa]; 0.32 mM for 1,4-diaminobutane (pH 7.9, 30°C, lower KM-value compared with N-methylputrescine and higher compared to cadaverine as substrates, Vmax: 97.3 pkat) [Pisum sativum]; 0.33 mM for N-methylputrescine (pH 7.9, 30°C, lowest KM-value compared with putrescine or cadaverine as substrates, Vmax: 90.4 pkat) [Hyoscyamus niger]; 0.82 mM for N-methylputrescine (pH 7.9, 30°C, lowest KM-value compared with putrescine or cadaverine as substrates, Vmax: 23.3 pkat) [Sus scrofa]; 1.22 mM for N-methylputrescine (pH 7.9, 30°C, highest KM-value compared with putrescine or cadaverine as substrates, Vmax: 93.5 pkat) [Pisum sativum]; 2.85 mM for 1,4-diaminobutane (pH 7.9, 30°C, higher KM-value compared with N-methylputrescine or cadaverine as substrates, Vmax: 82.7 pkat, specifiity constant 11% of the constant for N-methylputrescine) [Hyoscyamus niger]; 6.25 mM for cadaverine (pH 7.9, 30°C, higher KM-value compared with N-putrescine or cadaverine as substrates, Vmax: 19.6 pkat, specifiity constant 1% of the constant for N-methylputrescine) [Hyoscyamus niger]
Specific activity: 0.0326 µmol/min/mg (partially purified enzyme, N-methylpurtrescine as substrate, pH 7.9, 30°C) [Hyoscyamus niger]
Function: physiological function (root cultures of Hyoscyamus niger produce nicotine and tropane alkaloids by the same early biosynthetic pathway in which the DAO functions to convert N-methylputrescine to methylpyrrolinium cation. There is no close correlaion between alkaloid production and DAO activity. The biosynthesis of nicotine and tropane alkaloids are not regulated directly by the DAO activities. Specificty for N-methylated diamines enable the Hyoscyamine enzyme to function specifically in tropane alkaloid biosynthesis) [Hyoscyamus niger]
Source tissue: epicotyl [Pisum sativum]; kidney [Sus scrofa]; root culture [Hyoscyamus niger]
Subunits: dimer (2 * 66000, SDS-PAGE) [Hyoscyamus niger]
Molecular weight: 66000 Da (2 * 66000, SDS-PAGE) [Hyoscyamus niger]; 135000 Da (gel filtration) [Hyoscyamus niger]
pH optimum: 7.5-8 (measured over the range of 6.0 to 9.0, with N-methylputrescine as substrate) [Hyoscyamus niger]; 7.9 (assay at) [Hyoscyamus niger]
Temperature optimum: 30 °C (assay at) [Hyoscyamus niger]
Purification: partially [Hyoscyamus niger]
Names used: DAO [Hyoscyamus niger]; EC 1.4.3.6 (formerly) [Hyoscyamus niger]

Di Fusco, M.; Federico, R.; Boffi, A.; Macone, A.; Favero, G.; Mazzei, F. Characterization and application of a diamine oxidase from Lathyrus sativus as component of an electrochemical biosensor for the determination of biogenic amines in wine and beer (2011), Anal. Bioanal. Chem., 401, 707-716.
Organisms: Lathyrus sativus
Natural substrates and products: histamine + H2O + O2 -> (imidazol-4-yl)acetaldehyde + NH3 + H2O2
Substrates and products: cadaverine + H2O + O2 -> 5-aminopentanal + NH3 + H2O2; phenylethylamine + H2O + O2 -> phenylacetaldehyde + NH3 + H2O2; putrescine + H2O + O2 -> ? + NH3 + H2O2; spermidine + H2O + O2 -> ? + NH3 + H2O2; spermine + H2O + O2 -> ? + NH3 + H2O2; tyramine + H2O + O2 -> ? + NH3 + H2O2
KM: 0.0587 mM for spermine (free enzyme, in 0.1 M phosphate buffer, pH 7.4, at 25°C); 0.1 mM for spermidine (free enzyme, in 0.1 M phosphate buffer, pH 7.4, at 25°C); 0.112 mM for histamine (free enzyme, in 0.1 M phosphate buffer, pH 7.4, at 25°C); 0.172 mM for cadaverine (free enzyme, in 0.1 M phosphate buffer, pH 7.4, at 25°C); 0.219 mM for putrescine (free enzyme, in 0.1 M phosphate buffer, pH 7.4, at 25°C); 0.53 mM for tyramine (immobilized enzyme, apparent value, in 0.1 M phosphate buffer, pH 7.4, at 25°C); 0.84 mM for Phenylethylamine (immobilized enzyme, apparent value, in 0.1 M phosphate buffer, pH 7.4, at 25°C); 1.05 mM for histamine (immobilized enzyme, apparent value, in 0.1 M phosphate buffer, pH 7.4, at 25°C); 1.14 mM for spermine (immobilized enzyme, apparent value, in 0.1 M phosphate buffer, pH 7.4, at 25°C); 1.58 mM for putrescine (immobilized enzyme, apparent value, in 0.1 M phosphate buffer, pH 7.4, at 25°C); 1.77 mM for spermidine (immobilized enzyme, apparent value, in 0.1 M phosphate buffer, pH 7.4, at 25°C); 2.84 mM for cadaverine (immobilized enzyme, apparent value, in 0.1 M phosphate buffer, pH 7.4, at 25°C)
Subunits: x * 148000
Molecular weight: 148000 Da (x * 148000)
Application: analysis (the enzyme can be used as biocatalytic component of an electrochemical biosensor for the determination of biogenic amines index in wine and beer samples)
Names used: DAO

McGrath, A.P.; Caradoc-Davies, T.; Collyer, C.A.; Guss, J.M. Correlation of active site metal content in human diamine oxidase with trihydroxyphenylalanine quinone cofactor biogenesis (2010), Biochemistry, 49, 8316-8324.
Organisms: Homo sapiens
Protein: AOC1 (P19801)
Natural substrates and products: histamine + H2O + O2 -> (imidazol-4-yl)acetaldehyde + NH3 + H2O2
Substrates and products: 1,4-diaminobutane + H2O + O2 -> 4-aminobutanal + NH3 + H2O2
Cofactors: 2,4,5-trihydroxyphenylalanine quinone
Metals and ions: Cu2+ (the metal site is occupied approximately 75% by copper); Zn2+ (the metal site is occupied approximately 25% by zinc)
Inhibitors (-): aminoguanidine (potent, irreversible inhibitor)
IC50: 0.000153 mM for aminoguanidine (in 100 mM potassium phosphate buffer (pH 7.2), at 37°C)
Subunits: homodimer (x-ray crystallography)
Crystal structure: in complex with aminoguanidine, hanging drop vapor diffusion method, using 0.1M bis-Tris propane (pH 7.5), 20% (w/v) PEG3350, and 0.2 M sodium sulfate at 20°C
Cloning: expressed in Drosophila melanogaster Schneider-2 cells
Names used: DAO

Rosini, E.; Nossa, S.; Valentino, M.; DArrigo, P.; Marinesco, S.; Pollegioni, L. Expression of rat diamine oxidase in Escherichia coli (2012), J. Mol. Catal. B, 82, 115-120.
Organisms: Rattus norvegicus
Natural substrates and products: histamine + H2O + O2 -> (imidazol-4-yl)acetaldehyde + NH3 + H2O2 (preferred substrate)
Substrates and products: benzylamine + H2O + O2 -> benzaldehyde + NH3 + H2O2; phenylethylamine + H2O + O2 -> ?; tyramine + H2O + O2 -> (4-hydroxyphenyl)acetaldehyde + NH3 + H2O2
Metals and ions: Cu2+ (Cu2+ ions stimulate the activation/maturation of the enzyme. The highest activity is observed at more than 5fold molar ratio between Cu2+ and the enzyme)
Inhibitors (-): histamine (substrate inhibition)
Ki: 30 mM for histamine (pH and temperature not specified in the publication)
KM: 0.035 mM for histamine (in 100 mM potassium phosphate, pH 7.2, at 37°C); 0.45 mM for tyramine (in 100 mM potassium phosphate, pH 7.2, at 37°C); 0.64 mM for benzylamine (in 100 mM potassium phosphate, pH 7.2, at 37°C)
Subunits: x * 80000, SDS-PAGE
Molecular weight: 80000 Da (x * 80000, SDS-PAGE)
Cloning: expressed in Escherichia coli Origami2(DE3) cells
Purification: Ni-NTA column chromatography and Superdex 200 gel filtration
Names used: DAO

Schwelberger, H.G.; Feurle, J.; Ahrens, F. Characterization of diamine oxidase from human seminal plasma (2013), J. Neural Transm., 120, 983-986.
Organisms: Homo sapiens
Natural substrates and products: histamine + H2O + O2 -> (imidazol-4-yl)acetaldehyde + NH3 + H2O2
Substrates and products: butylamine + H2O + O2 -> ?; methylhistamine + H2O + O2 -> ?; putrescine + H2O + O2 -> ?; spermidine + H2O + O2 -> ?; spermine + H2O + O2 -> ?
KM: 0.031 mM for spermine (enzyme from seminal plasma, at 37°C, pH not specified in the publication); 0.033 mM for spermidine (enzyme from seminal plasma, at 37°C, pH not specified in the publication); 0.055 mM for spermine (enzyme from placenta, at 37°C, pH not specified in the publication); 0.057 mM for spermidine (enzyme from placenta, at 37°C, pH not specified in the publication); 0.063 mM for putrescine (enzyme from seminal plasma, at 37°C, pH not specified in the publication); 0.075 mM for Methylhistamine (enzyme from seminal plasma, at 37°C, pH not specified in the publication); 0.094 mM for putrescine (enzyme from placenta, at 37°C, pH not specified in the publication); 0.108 mM for histamine (enzyme from seminal plasma, at 37°C, pH not specified in the publication); 0.124 mM for histamine (enzyme from placenta, at 37°C, pH not specified in the publication); 0.158 mM for Methylhistamine (enzyme from placenta, at 37°C, pH not specified in the publication); 0.877 mM for Butylamine (enzyme from placenta, at 37°C, pH not specified in the publication); 2.032 mM for Butylamine (enzyme from seminal plasma, at 37°C, pH not specified in the publication)
Specific activity: 0.141 µmol/min/mg (unpurified enzyme, at 37°C, pH not specified in the publication); 32.7 µmol/min/mg (after 233fold purification, at 37°C, pH not specified in the publication)
Source tissue: placenta; seminal plasma
Subunits: homodimer (2 * 102000, SDS-PAGE)
Molecular weight: 102000 Da (2 * 102000, SDS-PAGE); 200000 Da (gel filtration)
Purification: heparin-Sepharose column chromatography, phenyl-Sepharose column chromatography, CIM-QA column chromatography, and Superdex 200 gel filtration
Names used: DAO

Yang, R.; Chen, H.; Han, Y.; Gu, Z. Purification of diamine oxidase and its properties in germinated fava bean (Vicia faba L.) (2012), J. Sci. Food Agric., 92, 1709-1715.
Organisms: Vicia faba
Protein: cultivar Qidou 2
Substrates and products: the enzyme does not degrade spermine; putrescine + H2O + O2 -> ?; spermidine + H2O + O2 -> ?
Metals and ions: not influenced by Ca2+, Zn2+, Mn2+, and Ba2+
Inhibitors (-): 2-mercaptoethanol (2.94% residual activity at 0.5 mM); aminoguanidine (3.92% residual activity at 0.25 mM); Cu2+ (7.84% residual activity at 3 mM); EDTA-Na2 (76.47% residual activity at 1 mM); EGTA (71.57% residual activity at 1 mM); Fe3+ (10.78% residual activity at 3 mM); L-cysteine (complete inhibition at 0.1 mM); Mg2+ (78.43% residual activity at 3 mM)
KM: 0.23 mM for putrescine (at pH 6.5 and 40°C); 0.96 mM for spermidine (at pH 6.5 and 40°C)
Specific activity: the crude extract has a specific activity of 9.1 units/mg, while the 215fold purified enzyme has a specific activity of 1962.47 units/mg. A change in absorbance at 555 nm of 0.01 per minute is considered as one unit of enzyme activity
Function: metabolism (diamine oxidase is one of the key enzymes for gamma-aminobutyric acid formation)
Expression: up-regulated (enzyme activity in the shoot is undetectable up to 2 days of germination but then increases significantly)
Source tissue: seed; shoot
Subunits: homodimer (2 * 52000, SDS-PAGE)
Molecular weight: 52000 Da (2 * 52000, SDS-PAGE); 121000 Da (gel filtration)
pH optimum: 6.5
Temperature optimum: 40 °C
Thermal stability: 30-60 °C (the enzyme retains its activity after being incubated at 30°C for 30 min, the enzyme is rapidly deactivated above 45°C and reaches almost zero activity at 60°C)
Purification: ammonium sulfate precipitation, DEAE-Sepharose column chromatography, and Sephadex G-100 gel filtration
Names used: DAO; EC 1.4.3.6 (formerly)

Zhou, D.; Visessanguan, W.; Chaikaew, S.; Benjakul, S.; Oda, K.; Wlodawer, A. Crystallization and preliminary crystallographic analysis of histamine dehydrogenase from Natrinema gari BCC 24369 (2014), Acta Crystallogr. Sect. F, 70, 942-945.
Organisms: Natrinema gari, Natrinema gari BCC 24369
Metals and ions: NaCl (optimally active under high-salt conditions (3.5-5 M NaCl)) [Natrinema gari]
Subunits: heterotrimer (1 * 49000 + 1 * 24700 + 1 * 23900, SDS-PAGE) [Natrinema gari]
Molecular weight: 23900 Da (1 * 49000 + 1 * 24700 + 1 * 23900, SDS-PAGE) [Natrinema gari]; 24700 Da (1 * 49000 + 1 * 24700 + 1 * 23900, SDS-PAGE) [Natrinema gari]; 49000 Da (1 * 49000 + 1 * 24700 + 1 * 23900, SDS-PAGE) [Natrinema gari]; 87600 Da [Natrinema gari]
pH optimum: 6.5-8.5 [Natrinema gari]
Temperature optimum: 40-60 °C [Natrinema gari]
Crystal structure: sitting-drop vapor-diffusion method [Natrinema gari]
Names used: histamine dehydrogenase [Natrinema gari]

Bartko, J.; Gludovacz, E.; Petroczi, K.; Borth, N.; Jilma, B.; Boehm, T. Recombinant human diamine oxidase activity is not inhibited by ethanol, acetaldehyde, disulfiram, diethyldithiocarbamate or cyanamide (2016), Alcohol, 54, 51-59 .
Organisms: Homo sapiens
Natural substrates and products: histamine + H2O + O2 -> (imidazol-4-yl)acetaldehyde + NH3 + H2O2
Substrates and products: benzylamine + H2O + O2 -> benzaldehyde + NH3 + H2O2; putrescine + H2O + O2 -> gamma-aminobutyraldehyde + NH3 + H2O2
Inhibitors (-): aminoguanidine; diminazene aceturate; the recombinant enzyme is not inhibited by ethanol, acetaldehyde, disulfiram, diethyldithiocarbamate or cyanamide
Names used: DAO

Ahmadifar, S.; Le, T.C.; Marcocci, L.; Pietrangeli, P.; Mateescu, M.A. Zymographic approach to determine the intrinsic enzyme specific activity of diamine oxidase in presence of interfering enzymes (2017), Anal. Chim. Acta, 975, 78-85 .
Organisms: Lathyrus sativus
Natural substrates and products: histamine + H2O + O2 -> (imidazol-4-yl)acetaldehyde + NH3 + H2O2
Substrates and products: putrescine + H2O + O2 -> ?
Metals and ions: Cu2+ (contains copper)
Source tissue: seedling
Subunits: x * 130000, SDS-PAGE
Names used: DAO; histaminase

Jumarie, C.; Seide, M.; Marcocci, L.; Pietrangeli, P.; Mateescu, M.A. Diamine Oxidase from white pea (Lathyrus sativus) combined with catalase protects the human intestinal Caco-2 cell line from histamine damage (2017), Appl. Biochem. Biotechnol., 182, 1171-1181 .
Organisms: Lathyrus sativus
Natural substrates and products: histamine + H2O + O2 -> (imidazol-4-yl)acetaldehyde + NH3 + H2O2
Substrates and products: putrescine + H2O + O2 -> ?
Source tissue: seedling
Names used: DAO; histaminase

Kivirand, K.; Somerik, H.; Oldekop, M.L.; Rebane, R.; Rinken, T. Effect of spermidine and its metabolites on the activity of pea seedlings diamine oxidase and the problems of biosensing of biogenic amines with this enzyme (2016), Enzyme Microb. Technol., 82, 133-137 .
Organisms: Pisum sativum
Natural substrates and products: histamine + H2O + O2 -> (imidazol-4-yl)acetaldehyde + NH3 + H2O2
Substrates and products: cadaverine + H2O + O2 -> ?; spermidine + H2O + O2 -> 1,3-diaminopropane + NH3 + H2O2
Metals and ions: Cu2+ (dependent on)
Inhibitors (-): 1,3-diaminopropane; spermidine (substrate inhibition)
Source tissue: seedling
Names used: DAO

Gludovacz, E.; Maresch, D.; Bonta, M.; Szoelloesi, H.; Furtmueller, P.G.; Weik, R.; Altmann, F.; Limbeck, A.; Borth, N.; Jilma, B.; Boehm, T. Characterization of recombinant human diamine oxidase (rhDAO) produced in Chinese Hamster Ovary (CHO) cells (2016), J. Biotechnol., 227, 120-130 .
Organisms: Homo sapiens
Natural substrates and products: histamine + H2O + O2 -> (imidazol-4-yl)acetaldehyde + NH3 + H2O2
Substrates and products: benzylamine + H2O + O2 -> benzaldehyde + NH3 + H2O2 (29% activity compared to putrescine); histamine + H2O + O2 -> ? (48% activity compared to putrescine); putrescine + H2O + O2 -> ? (100% activity); spermidine + H2O + O2 -> ? (71% activity compared to putrescine); spermine + H2O + O2 -> ? (42% activity compared to putrescine)
Cofactors: L-topaquinone
Metals and ions: Cu2+ (one mol of dimeric enzyme is occupied with 1.99 mol copper)
KM: 0.042 mM for putrescine (at pH 8.0 and 30°C)
kcat: 5.5 s-1 for putrescine (at pH 8.0 and 30°C)
Subunits: homodimer (2 * 100000, SDS-PAGE)
Molecular weight: 200000 Da (gel filtration)
Cloning: expressed in CHO-K1 cells
Names used: ABP1; Amiloride-binding protein; DAO; histaminase

Sujkowska-Rybkowska, M.; Borucki, W. Localization of hydrogen peroxide accumulation and diamine oxidase activity in pea root nodules under aluminum stress (2014), Micron, 57, 13-22 .
Organisms: Pisum sativum
Natural substrates and products: histamine + H2O + O2 -> (imidazol-4-yl)acetaldehyde + NH3 + H2O2
Substrates and products: putrescine + H2O + O2 -> ?
Function: physiological function (the enzyme is a major source of aluminium-induced peroxide accumulation in the nodules)
Expression: up-regulated (2 h aluminium treatment increases enzyme activity and peroxide accumulation in the nodule apoplast)
Localisation: apoplast
Source tissue: root nodule
Names used: DAO

Vuosku, J.; Muilu-Maekelae, R.; Avia, K.; Suokas, M.; Kestilae, J.; Laeaerae, E.; Haeggman, H.; Savolainen, O.; Sarjala, T. Thermospermine synthase (ACL5) and diamine oxidase (DAO) expression is needed for zygotic embryogenesis and vascular development in Scots pine (2019), Front. Plant Sci., 10, 1600 .
Organisms: Pinus sylvestris
Protein: G8C850
Function: physiological function (thermospermine synthase (ACL5) and diamine oxidase (DAO) expression is needed for zygotic embryogenesis and vascular development in scots pine)
Source tissue: cotyledon; embryo; hypocotyl; megagametophyte; root (highest DAO expression)
Names used: DAO

Kacik, J.; Wroblewska, B.; Lewicki, S.; Zdanowski, R.; Kalicki, B. Serum diamine oxidase in pseudoallergy in the pediatric population (2018), Adv. Exp. Med. Biol., 1039, 35-44 .
Organisms: Homo sapiens
Function: malfunction (the serum diamine oxidase is responsible for the symptoms of histamine intolerance); physiological function (main enzyme responsible for histamine degradation in the extracellular matrix)
Source tissue: blood serum (a significantly lower serum diamine oxidase is found in the pseudoallergy group compared with the allergy group)
Names used: DAO

Boehm, T.; Pils, S.; Gludovacz, E.; Szoelloesi, H.; Petroczi, K.; Majdic, O.; Quaroni, A.; Borth, N.; Valent, P.; Jilma, B. Quantification of human diamine oxidase (2017), Clin. Biochem., 50, 444-451 .
Organisms: Homo sapiens
Protein: AOC1 (P19801)
Function: physiological function (the enzyme is essential for extracellular degradation of histamine)
Source tissue: blood plasma (mean/median concentrations are between 0.5 and 1.5 ng/ml in healthy volunteers (n=58) and mastocytosis patients (n=19) and plateau at approximately 145 ng/ml during pregnancy); blood serum (mean/median concentrations are between 0.5 and 1.5 ng/ml in healthy volunteers (n=58) and mastocytosis patients (n=19) and plateau at approximately 145 ng/ml during pregnancy)
Application: diagnostics (a research prototype ELISA is able to reliably and accurately quantify the human enzyme in different biological fluids. The potential of diamine oxidase as biomarker in various diseases can be evaluated)
Names used: DAO

Boehm, T.; Karer, M.; Gludovacz, E.; Petroczi, K.; Resch, M.; Schuetzenberger, K.; Klavins, K.; Borth, N.; Jilma, B. Simple, sensitive and specific quantification of diamine oxidase activity in complex matrices using newly discovered fluorophores derived from natural substrates (2020), Inflamm. Res., 69, 937-950 .
Organisms: Homo sapiens
Protein: AOC1 (P19801)
Natural substrates and products: cadaverine + H2O + O2 -> 5-aminopentanal + NH3 + H2O2; putrescine + H2O + O2 -> 4-aminobutanal + NH3 + H2O2
Function: a simple and sensitive fluorescence assay is described to measure diamine oxidase activity in complex matrices like plasma or tissue extracts using the natural diamine oxidase substrates cadaverine and putrescine
Source tissue: intestine; kidney
Names used: DAO

Neree, A.T.; Pietrangeli, P.; Szabo, P.I.; Mateescu, M.A.; Marcocci, L. Stability of vegetal diamine oxidase in simulated intestinal media protective role of cholic acids (2018), J. Agric. Food Chem., 66, 12657-12665 .
Organisms: Lathyrus sativus
Substrates and products: benzylamine + H2O + O2 -> benzaldehyde + NH3 + H2O2
Source tissue: seedling
Stability: cholic acids and lipids protected the enzyme in the simulated intestinal fluids
Application: pharmacology (formulation of vegetal diamine oxidase as a food supplement for the prevention of food allergy and treatment of enteric dysfunction. Study on the stability of diamine oxidase, purified from Lathyrus sativus seedlings, in various simulated intestinal media is reported. The catalytic activity of different diamine oxidase concentrations is tested in simulated intestinal media with different pH and containing cholic acids, pancreatic bicarbonate, and proteases or exogenous food- and drink-derived items, such as lipids or alcohol, alone or in combination)
Names used: DAO

Gludovacz, E.; Maresch, D.; Lopes de Carvalho, L.; Puxbaum, V.; Baier, L.J.; Suetzl, L.; Guedez, G.; Gruenwald-Gruber, C.; Ulm, B.; Pils, S.; Ristl, R.; Altmann, F.; Jilma, B.; Salminen, T.A.; Borth, N.; Boehm, T. Oligomannosidic glycans at Asn-110 are essential for secretion of human diamine oxidase (2018), J. Biol. Chem., 293, 1070-1087 .
Organisms: Homo sapiens, Sus scrofa
Protein: AOC1 (P19801) [Homo sapiens]; AOC1 (Q9TRC7) [Sus scrofa]
Function: evolution (high evolutionary conservation of all four glycosylation sites) [Homo sapiens]; metabolism (the enzyme is involved in histamine metabolism) [Sus scrofa, Homo sapiens]
Source tissue: amniotic fluid [Homo sapiens]; Caco-2 cell [Homo sapiens]; gastrointestinal tract [Homo sapiens]; kidney [Sus scrofa, Homo sapiens]; placenta [Homo sapiens]
Post-translational modification: glycoprotein [Sus scrofa]; glycoprotein (the enzyme has multiple N-glycosylation sites. The N-glycosylation sites Asn168, Asn538, and Asn745 in recombinant human diamine oxidase carry complex-type glycans, whereas Asn110 carries only mammalian-atypical oligomannosidic glycans. Glycans at Asn168 are predominantly sialylated with bi- to tetra-antennary branches, and Asn538 and Asn745 have similar complex-type glycans with some tissue- and cell line-specific variations. Mutations of Asn168, Asn538, and Asn745 reduce secretion of the recombinant enzyme by 13, 71, and 32%, respectively. Asn538/745 double and Asn168/538/745 triple substitutions reduce rhDAO secretion by 85% and 94%. Because of their locations in the diamine oxidase structure, Asn538 and Asn745 glycosylations might be important for efficient DAO dimer formation. Glycosylation seems essential for reaching high enzyme expression levels in the gastrointestinal tract, kidney, and placenta) [Homo sapiens]
Variants: N168Q/N538Q/N745Q (the secretion of the recombinant enzyme is reduced by 94%) [Homo sapiens]; N538Q/N745Q (the secretion of the recombinant enzyme is reduced by 85%) [Homo sapiens]
Cloning: expressed in two different HEK293 cell lines [Homo sapiens]
Names used: DAO [Sus scrofa, Homo sapiens]

Kettner, L.; Braun, C.; Seitl, I.; Pross, E.; Fischer, L. Production and characterization of a new diamine oxidase from Yarrowia lipolytica (2021), J. Biotechnol., 340, 39-46 .
Organisms: Yarrowia lipolytica, Yarrowia lipolytica PO1f
Substrates and products: agmatine + H2O + O2 -> ? [Yarrowia lipolytica, Yarrowia lipolytica PO1f]; cadaverine + H2O + O2 -> 5-aminopentanal + NH3 + H2O2 [Yarrowia lipolytica, Yarrowia lipolytica PO1f]; histamine + O2 + H2O -> (imidazol-4-yl)acetaldehyde + NH3 + H2O2 (degrades around 75% of the histamine used in a bioconversion experiment with a food-relevant concentration of 150 mg/l) [Yarrowia lipolytica, Yarrowia lipolytica PO1f]; putrescine + H2O + O2 -> 4-aminobutanal + NH3 + H2O2 [Yarrowia lipolytica]; tryptamine + H2O + O2 -> 1H-indol-3-ylacetaldehyde + NH3 + H2O2 [Yarrowia lipolytica, Yarrowia lipolytica PO1f]; tyramine + H2O + O2 -> 4-hydroxyphenylethanal + NH3 + H2O2 [Yarrowia lipolytica, Yarrowia lipolytica PO1f]
Inhibitors (-): histamine (substrate inhibition at concentrations greater than 12.5 mM) [Yarrowia lipolytica]
Ki: 61.89 mM for histamine (pH 7.2, 37°C) [Yarrowia lipolytica]
KM: 2.3 mM for histamine (pH 7.2, 37°C) [Yarrowia lipolytica]
pH optimum: 7.2 (in Tris-HCl buffer (50 mM) with histamine as substrate) [Yarrowia lipolytica]
Temperature optimum: 40 °C [Yarrowia lipolytica]
Cloning: homologously recombinantly integrated into the genome of Yarrowia lipolytica PO1f using the CRISPR-Cas9 system for the subsequent production of diamine oxidase in a bioreactor [Yarrowia lipolytica]
Application: food industry (degradation of biogenic amines) [Yarrowia lipolytica]
Names used: DAO-1 [Yarrowia lipolytica]